hsa-miR-548e-3p
Homo sapiens, DIANA-TarBase

Experimentally supported targets (39):
STX12 SFT2D2 RBM33 PBX2P1 BZW1 SKAP2 RAB5B PEX13 BMPR2 RC3H2 H2AX ZNF12 B3GNT7 CDK17 USP14 BTG2 HELZ NIN NIPA2 TSEN34 NDUFA7 BPNT1 SECISBP2L DDX20 ATP8A2
STARD3NL DDX3Y WDFY1 FNDC3B KIF3A OTUD6B UHRF2 SAP18 PRKAA1 NUFIP2 FOXJ3 SLC9A9 CLDND1 PLEKHA2
